isorhamnetin 3-O-(6"-O-feruloyl)-glucoside (cpd32803) in ModelSEED biochemistry

formula C32H29O15, charge -1, mass 654.58; SMILES COc1cc(/C=C/C(=O)OC[C@H]2O[C@@H](Oc3c(-c4ccc(O)c(OC)c4)oc4cc([O-])cc(O)c4c3=O)[C@H](O)[C@@H](O)[C@@H]2O)ccc1O; InChIKey ZMFSDFSWZVXOBB-OPULMQKPSA-M

MetaCyc CPD-14981

Formed in:
- Feruloyl-CoA + isorhamnetin 3-O-glucoside <=> CoA + isorhamnetin 3-O-(6"-O-feruloyl)-glucoside (rxn48238)
Consumed in:
- 4-Coumaroyl-CoA + isorhamnetin 3-O-(6"-O-feruloyl)-glucoside <=> CoA + isorhamnetin 3-O-(3"-O-p-coumaroyl, 6"-O-feruloyl)-glucoside (rxn40854)